PPARD: innate immunity interactions
Curated in InnateDB. Organism: Homo sapiens.

- EGR1 interacts with PPARD (physical association; PPARD dna). chromatin immunoprecipitation assay, lymphocyte, chronic myeloid leukemia cell line, PMID 20690147
- KLF5 interacts with PPARD (physical association; PPARD dna). chromatin immunoprecipitation assay, hepatocyte, hepatoma cell line, PMID 25686501
- KLF6 interacts with PPARD (physical association; PPARD dna). chromatin immunoprecipitation assay, hepatocyte, hepatoma cell line, PMID 25686501
- KLF9 interacts with PPARD (physical association; PPARD dna). chromatin immunoprecipitation assay, hepatocyte, hepatoma cell line, PMID 25686501
- NFKB1 interacts with PPARD (physical association; PPARD dna). chromatin immunoprecipitation assay, monocyte, histiocytic lymphoma cell, PMID 21763497
- RELA interacts with PPARD (physical association; PPARD dna). chromatin immunoprecipitation assay, monocyte, histiocytic lymphoma cell, PMID 21763497